Hyaluronidase
KEGG drug group DG00190

Members:
- D04455  Hyaluronidase (Ovine) (USP)
- D04456  Hyaluronidase (JAN/INN)  <US>
- D06604  Hyaluronidase (human recombinant) (USAN); Vorhyaluronidase alfa (genetical recombination) (JAN)  <US>

Comment:
- ATC code: B06AA03
